# Progesterone receptor (UniProt Q8MIL9, BMDBP01625)

Organism: Bos taurus
Type: enzyme
General function: Involved in steroid hormone receptor activity

## Associated metabolites
Progesterone